Reaction: H2O + 2-Hydroxy-6-oxo-(2'-aminophenyl)-hexa-2,4-dienoate <-> 2-Hydroxy-2,4-pentadienoate + Anthranilate (SABIO-RK)
Pathways: Degradation of aromatic compounds; Dioxin degradation; Metabolic pathways; Microbial metabolism in diverse environments
KEGG Reaction: R05365